Causal activity model. Organism: Danio rerio.

1. activity of mims2 [mutant phenotype: PMID 30366982]
   is causally upstream of or within erythrocyte differentiation [mutant phenotype: PMID 30366982]

Gene products: mims2

Model: ZDB-PUB-181028-3 enabled by fam210b Drer